Pathway figure: Impacts of astrocyte metabolic pathways on neurological disorders
Paper: Astrocyte metabolism and signaling pathways in the CNS. Yong-mei Zhang, et al. Front Neurosci. 2023;17(NA):1217451. PMC10507181, F4

Caption: The impacts of astrocyte metabolic pathways on neurological disorders. (A) Targeting astrocyte metabolic pathways in depression. In depression, metabolic pathways are impaired in astrocytes, such as epoxyeicosatrienoic acid (EET) signaling, the PPP, the TCA cycle, and an increase in ROS. These changes in astrocytes lead to a decrease in dopamine, ATP, glutamate, astrocytes and 5-HT, while reactive oxygen species (ROS) are increased. (B) Targeting astrocyte metabolic pathways in Alzheimer’s disease (AD). Some metabolic signaling is impaired in astrocytes, such as the glutamate uptake pathway, glycolysis pathway, and TCA cycle, while ROS are increased, leading to high inflammation levels. (C) Targeting astrocyte metabolic pathways in epilepsy. The pathways involved in epilepsy in astrocytes, such as the metabolism of glutamate, the synthesis of GABA, glycolysis, lactate and glycogen metabolism, were impaired, leading to the accumulation of glutamate, lactate and glycogen and the loss of GABA and glucose.
